MNXR111698: 5-fluoromuconolactone lyase (decyclizing)

Reaction: H(+) (MNXM1) + (+)-5-fluoromuconolactone (MNXM5339) = 2-Fluoro-cis,cis-muconate (MNXM5463)
Mass and charge balanced.
Compounds:
- H(+) (MNXM1; mnx:PROTON), H, charge 1, SMILES [H+]
- (+)-5-fluoromuconolactone (MNXM5339; metacycM:CPD-10883), C6H4FO4, charge -1, SMILES O=C1C=C[C@H]([C@@H](F)C(=O)[O-])O1
- 2-Fluoro-cis,cis-muconate (MNXM5463; chebi:80517), C6H5FO4, charge 0, SMILES O=C(O)/C=C\C=C(\F)C(=O)O
EC numbers: 5.5.1.7 (chloromuconate cycloisomerase)

The same reaction in each source database:
- KEGG R08119 (5-fluoromuconolactone lyase (decyclizing)): 2-Fluoro-cis,cis-muconate <=> 5-Fluoromuconolactone
- MetaCyc RXN-10122: 2-fluoromuconate + H+ = (+)-5-fluoromuconolactone
- ModelSEED rxn07907 (5-fluoromuconolactone lyase (decyclizing); R08119): H+ + 2-Fluoro-cis,cis-muconate = 5-Fluoromuconolactone
